Text mining of the figure suggests these Homo sapiens genes: GPR161, SMO, AKAP9

Caption: Regulation of PKA activity and its compartmentalized localization in the cell. A, AC is activated by Gαs-coupled GPCR (such as GPR161), and inhibited by Gαi-coupled GPCR (GPR175 or potentially Smo; the mechanism of how Smo activates Gαi remains to be determined). AC converts ATP into the 2nd messenger cAMP, which binds to PKA-R and dissociates it from PKA-C. Active PKA-C suppresses Hh signaling by promoting the formation of Gli repressor. Inactive PKA allows the formation of active Gli, resulting in activation of Hh signaling. PDEs hydrolyze cAMP to inhibit PKA. B, PKA is sequestered to discrete subcellular compartments by binding to A kinase anchoring proteins (AKAPs). PKA-RII subunit is anchored to the centrosome by AKAP9 and AKAP450 (for simplicity, only one subunit is shown). PKA-RI subunit is found to be present in the cilium, potentially via binding to the C-terminus of GPR161. Some isoforms of PDE4D are anchored to the centrosome via myomegalin (Mmg), and degrade local cAMP to attenuate PKA activity.
Paper: Control of the Hedgehog pathway by compartmentalized PKA in the primary cilium. Eva Cai, et al. Sci China Life Sci. ;65(3):500-514. PMC9132726, F2
Pathway figure: Control of the Hedgehog pathway by compartmentalized PKA in the primary cilium
